# 4-Hydroxy-4alpha,5beta-5,20-epoxytax-11-en-9-one
KEGG compound C23000
Also called: Oxo-taxadiene-4alpha-ol-9-one

[Reactions]
  5,20-Epoxytax-11-ene-4alpha,9alpha-diol + 2-Oxoglutarate + Oxygen <=> 4-Hydroxy-4alpha,5beta-5,20-epoxytax-11-en-9-one + Succinate + CO2 + H2O (R13443, EC 1.14.20.16)
